SMC1B: pathway-derived functional interactions
Reactome functional interaction network. Organism: Homo sapiens.

- SMC1B acts on and is acted on by [catalysis, same complex, shared input] H2AX, H3-4, H4C1, RAD21, REC8, SMC1A, SMC3, STAG1, STAG2, STAG3, SYCP2, SYCP3.
- SMC1B is acted on by [catalysis, same complex, shared input] ATR, BRCA1.
- SMC1B is functionally linked, without direction, to [same complex, shared input] ACD, DIDO1, FKBP6, HSPA2, LMNA, LMNB1, POT1, SUN1, SUN2, SYCE1, SYCE2, SYCE3, SYCP1, SYNE1, SYNE2, TERF1, TERF2, TERF2IP, TEX12, TINF2, UBE2I.